McrBC 5-methylcytosine-specific restriction endonuclease complex
Organism: Escherichia coli K-12
Complex Portal accession: CPX-5285
Assembly: Heterotetradecamer

A DNA endonuclease that acts as an antiphage defense system by specifically cleaving invading DNA that are methylated. McrBC specifically cleaves DNA containing the recognition sequence 5prime-G/A(5mC)-3prime, where 5mC can be 5-methylcytosine, 5-hydroxymethylcytosine, or 4-methylcytosine.

Properties: The AAA+ GTPase motor mcrB is activated by mcrC, which in turn powers DNA cleavage by the endonuclease. Two hexameric rings of mcrB are bridged by an mcrC dimer. The inside of the central channel of the AAA+ mcrB ring shows a circular patch of positively charged residues, suggesting that DNA threads through the central channel.

Gene Ontology: endonuclease complex (GO:1905348); GTPase activity (GO:0003924); GTP binding (GO:0005525); restriction endodeoxyribonuclease activity (GO:0015666); DNA restriction-modification system (GO:0009307)

Components:
1. mcrB (Type IV methyl-directed restriction enzyme EcoKMcrB subunit, UniProt P15005), 12 copies
2. mcrC (Type IV methyl-directed restriction enzyme EcoKMcrBC, UniProt P15006), 2 copies

EC: 3.1.21
PDB structures: 6hz6, 6hz5, 6hz4, 6hz8, 6hz9, 6hz7
EMDB maps: EMD-0312, EMD-0314, EMD-0311, EMD-0310, EMD-0315, EMD-0313
Evidence: physical interaction evidence used in manual assertion (ECO:0000353); intact:EBI-25407289
References: PMID 31296862, PMID 23990325